Category: CIRRHOSIS, NONCRYPTOGENIC, SUSCEPTIBILITY TO (finding)
Organism: Homo sapiens
Source: DisGeNet, disease

Members (2):
- KRT18, KRT8